MNXR170529: hydroperoxy icosatetraenoate dehydratase

Reaction: a hydroperoxyeicosatetraenoate (MNXM1107458) = an oxoeicosatetraenoate (MNXM66091) + H2O (WATER)
Not balanced or not checked.
Compounds:
- a hydroperoxyeicosatetraenoate (MNXM1107458; chebi:59720)
- an oxoeicosatetraenoate (MNXM66091; chebi:131859)
- H2O (WATER; mnx:WATER), H2O, charge 0, SMILES [H]O[H]
EC numbers: 4.2.1.152 (hydroperoxy icosatetraenoate dehydratase)

The same reaction in each source database:
- Rhea 55556: a hydroperoxyeicosatetraenoate = an oxoeicosatetraenoate + H2O
